Relations of Homo sapiens TPMT in HumanCyc, through Pathway Commons
The pairs below are inferred automatically from reactions and complexes. Any citations are for those, not for the pair itself.

TPMT catalyses a step that follows the step catalysed by MAT1A [PMID 657528, 2585022, 2758725, 4304985, 7682415, 8316220 and 18 more]; MAT2A [PMID 657528, 2585022, 2758725, 4304985, 7682415, 8316220 and 18 more]; MAT2B [PMID 657528, 2585022, 2758725, 4304985, 7682415, 8316220 and 18 more].
TPMT catalyses a step that precedes the step catalysed by AHCY [PMID 657528, 2585022, 2758725, 4304985, 7682415, 8316220 and 15 more]; AHCYL1 [PMID 8316220]; AHCYL2 [PMID 8316220].
TPMT controls consumption of S-adenosyl-L-methionine zwitterion [PMID 657528, 2585022, 2758725, 4304985, 7682415, 8316220 and 14 more]; purine-6-thiol [PMID 8316220, 8561894, 9177237, 10331075, 13981612, 15788214 and 3 more].
TPMT controls production of S-adenosyl-L-homocysteine zwitterion [PMID 657528, 2585022, 2758725, 4304985, 7682415, 8316220 and 11 more].